Organism: Homo sapiens

Regulation collected from pathway and interaction resources:
- MYC (Myc proto-oncogene protein) activates [this gene product] [SPIKE; PMID 17093053]
- Signalling regulators without a cited paper, each activates [this gene product]: PRKACA [KEGG, PhosphoNetworks, Wang]; PRKCA [KEGG]; TGFBR2 [Wang]
- AR (Androgen receptor) regulates transcription of [this gene product] [HTRIdb; PMID 20610535]
- E2F4 (Transcription factor E2F4) regulates transcription of [this gene product] [HTRIdb, PAZAR, ReMap, DoRothEA confidence B; PMID 17531812]
- FOXP3 (Forkhead box protein P3) regulates transcription of [this gene product] [HTRIdb; PMID 20554955]
- Binding partners, no direction known: CLPB [HINT, HPRD, Lit-BM-17; PMID 12927788, 33961781, 26186194]; DRAP1 [HPRD, SPIKE; PMID 12927788, 16713569]; MATR3 [HPRD, SPIKE; PMID 12927788, 16713569]; SKIL [HPRD, SPIKE; PMID 15231748]; SMAD1 [HPRD, SPIKE; PMID 15231748]; SMAD7 [HPRD, SPIKE; PMID 15231748]; TG [KEGG]; TNIP1 [HINT, HPRD, HuRI; PMID 12927788]

Intercellular roles and location: intracellular, transmembrane

Target: TTF2
Identifier: Q9UNY4
Protein name: Transcription termination factor 2